CSTA (Homo sapiens): relations recorded in Comparative Toxicogenomics Database
Pathway Commons computed the links between genes from records about chemicals. Many just mean that two genes share a chemical or a treatment in the cited papers.

CSTA has its expression controlled by INS [PMID 28628672]; NOG [PMID 27188386]; TGFB1 [PMID 30165855].
CSTA has its state changed by ABCB1 [PMID 23896426, 25728017]; ALAD [PMID 16341691, 19515364, 20510440, 23896426, 30025905, 30081045]; ALDH2 [PMID 23896426, 28212632]; BACH1 [PMID 23896426, 36096218]; GCLM [PMID 23896426, 25728017]; GSTT1 [PMID 23896426, 25728017]; HECTD4 [PMID 23896426, 28212632]; MT2A [PMID 22005883, 23896426]; MYL2 [PMID 23896426, 28212632]; SLC11A2 [PMID 23896426, 25483413]; SLC4A7 [PMID 17687451, 23896426]; STIM1 [PMID 23896426, 24953315]; TRPC1 [PMID 23896426, 24953315]; VDR [PMID 19515364, 20692022, 23433214, 23896426].
CSTA is affected by (-)-demecolcine [PMID 23649840]; 17beta-estradiol [PMID 15072547, 19619570, 20106945, 21632981, 30165855, 31614463]; 2,3,7,8-tetrachlorodibenzodioxine [PMID 19619570, 20106945, 21632981]; 2-acetamidofluorene [PMID 27825931]; 3,3',5,5'-tetrabromobisphenol A [PMID 33476716]; 3-isobutyl-1-methyl-7H-xanthine [PMID 28628672]; 4,4'-sulfonyldiphenol [PMID 28628672]; Arsenic Trioxide [PMID 20458559, 24356939, 26705709, 27825931]; CGP 52608 [PMID 28238834]; Copper [PMID 20971185]; Resveratrol [PMID 19167446]; Selenium [PMID 19244175]; Vincristine [PMID 23649840]; acetylsalicylic acid [PMID 15456535, 15928584]; afimoxifene [PMID 15072547]; aflatoxin B1 [PMID 20106945, 21632981, 21641981]; aldehyde [PMID 25014914]; all-trans-retinoic acid [PMID 17218384, 23830798]; ampicillin [PMID 21632981]; azathioprine [PMID 22623647]; benzo[a]pyrene [PMID 20106945, 21632981, 21871943, 22316170, 24356939, 27901495]; bisphenol A [PMID 25181051, 27685785, 29275510, 31601247]; butanal [PMID 26079696]; cadmium dichloride [PMID 27825931]; cisplatin [PMID 27392435, 27594783, 27825931].
CSTA is affected by copper(II) oxide [PMID 22077320]; copper(II) sulfate [PMID 19549813, 27825931]; cosmetic [PMID 33325755]; coumestrol [PMID 19167446]; cyclophosphamide [PMID 24356939]; cyclosporin A [PMID 20106945, 21632981, 25562108, 27989131, 33631201]; dexamethasone [PMID 28628672]; dicrotophos [PMID 28302478]; diethylstilbestrol [PMID 27825931]; disodium selenite [PMID 24383545]; dorsomorphin [PMID 27188386]; doxorubicin [PMID 27825931]; ethyl methanesulfonate [PMID 23649840]; flame retardant [PMID 33325755]; formaldehyde [PMID 23649840]; fulvestrant [PMID 15072547]; genistein [PMID 20884965]; glycidyl methacrylate [PMID 36641056]; hydroxyurea [PMID 27825931]; indometacin [PMID 28628672]; lead(0); methotrexate [PMID 17379860]; methyl methanesulfonate [PMID 23649840]; nickel dichloride [PMID 27825931]; nickel sulfate [PMID 18651567].
CSTA is affected by ochratoxin A [PMID 24356939]; ozone [PMID 35430440]; paracetamol [PMID 22230336]; pentanal [PMID 26079696]; perfluorononanoic acid [PMID 32588087]; perfluorooctanoic acid [PMID 25868421, 33325755]; phenylmercury acetate [PMID 26272509, 27188386]; phytoestrogen [PMID 33325755]; plasticiser [PMID 33325755]; progesterone [PMID 18070364]; propanal [PMID 26079696]; quercetin [PMID 21632981]; quinolin-8-ol [PMID 21632981]; silicon dioxide [PMID 25895662]; sodium arsenite [PMID 34032870]; sodium dichromate [PMID 27825931]; tris(2-butoxyethyl) phosphate [PMID 29024780]; valproic acid [PMID 29154799].
CSTA is in a complex with RORA.